Arachidonic Acid
Cavia porcellus, Comparative Toxicogenomics Database, MeSH D016718

Arachidonic Acid binds to protein:
- PPARA (PMID 20472647)

Interactions in context:
- PTGS1 protein results in increased metabolism of Arachidonic Acid (PMID 10718109)
- PTGS2 protein results in increased metabolism of Arachidonic Acid (PMID 10718109)

Effects on cell and tissue processes:
- [VX-agent affects fatty acid metabolic process] which results in decreased abundance of Arachidonic Acid, in Plasma (PMID 32720192)
- Arachidonic Acid results in increased smooth muscle contraction, in Trachea, Muscle, Smooth (PMID 7257821)
- [Ovalbumin results in increased susceptibility to Arachidonic Acid] which results in increased smooth muscle contraction, in Trachea, Muscle, Smooth (PMID 7257821)
- Tartrazine inhibits the reaction [Arachidonic Acid results in increased smooth muscle contraction], in Trachea, Muscle, Smooth (PMID 7257821)
